Lrp5 mouse PMID:22272305
GO-CAM causal activity model. Organism: Mus musculus.
Gene products: Lrp5

Activities:
1. activity of Lrp5 [PMID 22272305]
   occurs in: retina [PMID 22272305]
   is causally upstream of or within gene expression [PMID 22272305]

2. activity of Lrp5 [PMID 22272305]
   is causally upstream of or within cell-cell adhesion [PMID 22272305]

3. activity of Lrp5 [PMID 22272305]
   is causally upstream of or within blood vessel morphogenesis [PMID 22272305]

4. activity of Lrp5 [PMID 22272305]
   is causally upstream of or within amino acid transport [PMID 22272305]

5. activity of Lrp5 [PMID 22272305]
   is causally upstream of or within Wnt signaling pathway [PMID 22272305]

6. activity of Lrp5 [PMID 22272305]
   is causally upstream of or within retina vasculature development in camera-type eye [PMID 22272305]